MIBiG BGC0000061: levorin A3, C06690, FR-008-III, candicidin A and 1 more

Organism: Streptomyces sp. FR-008 (NCBI taxon 206662)
Biosynthetic class: PKS
Locus: AY310323.2
Annotation: completeness unknown, quality questionable, entry retired (Duplicate of BGC0000034).

Compounds
- levorin A3: C59H86N2O18, 1110.5876 Da; SMILES C[C@H]1/C=C/C=C/C=C\C=C/C=C/C=C/C=C/[C@@H](C[C@@H]([C@@H]([C@H](CC(=O)C[C@H](C[C@H](C[C@H](CC(=O)CCCC(CC(=O)O[C@@H]1[C@@H](C)C[C@H](C)[C@H](CC(=O)C2=CC=C(C=C2)N)O)O)O)O)O)O)C(=O)O)O)O[C@H]3[C@H]([C@H]([C@@H]([C@H](O3)C)O)N)O; database ids pubchem:118984420
- C06690: C59H84N2O18, 1108.5719 Da; SMILES C[C@@H]1[C@H]([C@@H]([C@@H](C(O1)OC\2CC3C(C(CC(O3)(CC(CC(CC(CC(=O)CCCC(=O)CC(=O)OC(C(/C=C/C=C/C=C/C=C/C=C/C=C/C=C2)C)C(C)CC(C)C(CC(=O)C4=CC=C(C=C4)N)O)O)O)O)O)O)C(=O)O)O)N)O; database ids pubchem:11953885
- FR-008-III: C59H84N2O18, 1108.5719 Da; SMILES C[C@@H]1[C@H]([C@@H]([C@@H]([C@@H](O1)OC/2CC3C(C(CC(O3)(CC(CC(CC(CC(=O)CCCC(=O)CC(=O)OC(C(/C=C\C=C/C=C\C=C/C=C\C=C/C=C2)C)C(C)CC(C)C(CC(=O)C4=CC=C(C=C4)N)O)O)O)O)O)O)C(=O)O)O)N)O; database ids pubchem:101492346
- candicidin A: C59H84N2O18, 1108.5719 Da; SMILES C[C@@H]1[C@H]([C@@H]([C@@H](C(O1)OC2CC3C(C(CC(O3)(CC(CC(CC(CC(=O)CCCC(=O)CC(=O)OC(C(C=CC=CC=CC=CC=CC=CC=C2)C)C(C)CC(C)C(CC(=O)C4=CC=C(C=C4)N)O)O)O)O)O)O)C(=O)O)O)N)O; database ids pubchem:441142
- UNII-AP5PEF5W7U: C59H84N2O17, 1092.5770 Da; SMILES C[C@H]1/C=C/C=C/C=C/C=C/C=C/C=C/C=C/[C@@H](C[C@@H]([C@@H]([C@H](CC(=O)CCC[C@H](CCCC(=O)CC(CC(=O)CC(=O)O[C@@H]1[C@@H](C)C[C@H](C)[C@H](CC(=O)C2=CC=C(C=C2)N)O)O)O)O)C(=O)O)O)O[C@H]3[C@H]([C@H]([C@@H]([C@H](O3)C)O)N)O; database ids pubchem:76965088

Genes, in cluster order
- fscO (AAQ82549.1): FscO. predicted role: other
- pabC (AAQ82550.2): PabC. domain order Aminotran_4
- fscRI (AAQ82551.1): FscRI
- fscRII (AAQ82552.1): FscRII. predicted role: regulatory
- fscRIII (AAQ82553.1): FscRIII. predicted role: regulatory
- fscRIV (AAQ82554.1): FscRIV. predicted role: regulatory
- fscMI (AAQ82555.1): FscMI. predicted role: biosynthetic, additional
- fscMII (AAQ82556.1): FscMII. predicted role: biosynthetic, additional; domain order Aminotran_5
- fscP (AAQ82557.1): FscP. predicted role: biosynthetic, additional; domains p450
- fscFE (AAQ82558.1): FscFE. predicted role: other
- fscTE (AAQ82559.1): FscTE. predicted role: biosynthetic, additional; domain order Thioesterase
- pabAB (AAQ82560.1): PabAB. predicted role: biosynthetic, additional
- fscA (AAQ82561.1): FscA. predicted role: biosynthetic; domain order AMP-binding - ACP - PKS_KS(Modular-KS) - PKS_AT - ACP - PKS_Docking_Cterm
- fscTI (AAQ82562.1): FscTI. predicted role: transport
- fscTII (AAQ82563.1): FscTII. predicted role: transport
- fscC (AAQ82564.1): FscC. predicted role: biosynthetic; domain order PKS_Docking_Nterm - PKS_KS(Modular-KS) - PKS_AT - PKS_DH - PKS_KR - ACP - PKS_KS(Modular-KS) - PKS_AT - PKS_DH - PKS_KR - ACP - PKS_KS(Modular-KS) - PKS_AT - PKS_DH - PKS_KR - ACP - PKS_KS(Modular-KS) - PKS_AT - PKS_DH - PKS_KR - ACP - PKS_KS(Modular-KS) - PKS_AT - PKS_DH - PKS_KR - ACP - PKS_KS(Modular-KS) - PKS_AT - PKS_DH - PKS_KR - ACP - PKS_Docking_Cterm
- fscB (AAQ82565.1): FscB. predicted role: biosynthetic; domain order PKS_Docking_Nterm - PKS_KS(Modular-KS) - PKS_AT - PKS_KR - ACP - PKS_KS(Modular-KS) - PKS_AT - PKS_DH - PKS_ER - PKS_KR - ACP - PKS_KS(Modular-KS) - PKS_AT - PKS_DH - PKS_KR - ACP - PKS_Docking_Cterm
- fscF (AAQ82566.1): FscF. predicted role: biosynthetic; domain order PKS_Docking_Nterm - PKS_KS(Modular-KS) - PKS_AT - PKS_DH - PKS_KR - ACP
- fscE (AAQ82567.1): FscE. predicted role: biosynthetic; domain order PKS_KS(Modular-KS) - PKS_AT - PKS_DH - PKS_ER - PKS_KR - ACP - PKS_KS(Modular-KS) - PKS_AT - PKS_DH - PKS_ER - PKS_KR - ACP - PKS_KS(Modular-KS) - PKS_AT - PKS_KR - ACP - PKS_KS(Modular-KS) - PKS_AT - PKS_DH - PKS_ER - PKS_KR - ACP - PKS_Docking_Cterm
- fscD (AAQ82568.1): FscD. predicted role: biosynthetic; domain order PKS_Docking_Nterm - PKS_KS(Modular-KS) - PKS_AT - PKS_DH - PKS_KR - ACP - PKS_KS(Modular-KS) - PKS_AT - PKS_KR - ACP - PKS_KS(Modular-KS) - PKS_AT - PKS_KR - ACP - PKS_KS(Modular-KS) - PKS_AT - PKS_KR - ACP - PKS_KS(Modular-KS) - PKS_AT - PKS_KR - ACP - PKS_KS(Modular-KS) - PKS_AT - PKS_KR - ACP - PKS_Docking_Cterm
- fscMIII (AAQ82569.1): FscMIII. predicted role: biosynthetic, additional; domains RmlD_sub_bind

References: PMID 14652074

See also: BGC0000034